Drug: Bismuth subcarbonate (JAN/USP)
KEGG drug D01757
Also called: Bismuth subcarbonate (TN)

Properties:
  Formula: CBi2O5
  Exact mass: 509.9354
  Mol weight: 509.97

Efficacy:
  Antidiarrheal

Classification:
  Risk category of Japanese OTC drugs > Second-class OTC drugs > Inorganic and organic chemicals > Bismuth subcarbonate

Cross-references:
  CAS: 5892-10-4
  PubChem: 7848820
  ChEBI: 31291
  NIKKAJI: J223.866G
